EU599041 (MGI:MGI:3796554)
GO-CAM causal activity model. Organism: Mus musculus.

Annotated activities:
- EU599041 acts causally upstream of or within response to retinoic acid (occurs in stem cell; occurs in embryo) [PMID 18400104]
- EU599041 acts causally upstream of or within obsolete response to organic substance [PMID 18400104]
Other statements:
- EU599041 has no recorded location [GO_REF:0000015]